# dihydroprecondylocarpine acetate synthase
KEGG ortholog K27793
Symbol: DPAS
EC: 1.3.1.128

Reactions catalysed:
* Dihydroprecondylocarpine acetate + NADP+ <=> Precondylocarpine acetate + NADPH + H+ (R13345)

Pathways:
* Indole alkaloid biosynthesis (map00901)
* Metabolic pathways (map01100)
* Biosynthesis of secondary metabolites (map01110)

Modules:
* Vinblastine biosynthesis, geissoschizine => vinblastine (M00965)

Functional classification:
* Enzymes > 1. Oxidoreductases > 1.3  Acting on the CH-CH group of donors > 1.3.1  With NAD+ or NADP+ as acceptor > 1.3.1.128  precondylocarpine acetate reductase

References:
* Caputi L et al. Missing enzymes in the biosynthesis of the anticancer drug vinblastine in Madagascar periwinkle. Science 360:1235-1239 (2018) doi:10.1126/science.aat4100
* Zhang J et al. A microbial supply chain for production of the anti-cancer drug vinblastine. Nature 609:341-347 (2022) doi:10.1038/s41586-022-05157-3
